# GALNTL5, polypeptide N-acetylgalactosaminyltransferase-like 5 (Homo sapiens)

Lipid-related gene in the LIPID MAPS Proteome Database (LMP003227). Gene ID 168391. UniProt Q7Z4T8.

Synonyms: GALNACT19; GALNT15; GalNAc-T5L
Alternate names: inactive polypeptide N-acetylgalactosaminyltransferase-like protein 5; galNAc-T15; pp-GaNTase 15; polypeptide GalNAc transferase 15; polypeptide GalNAc transferase-like 5; protein-UDP acetylgalactosaminyltransferase 15; UDP-GalNAc:polypeptide N-acetylgalactosaminyltransferase 15; putative polypeptide N-acetylgalactosaminyltransferase-like protein 5; UDP-N-acetyl-alpha-D-galactosamine:polypeptide N-acetylgalactosaminyltransferase-like 5
Map Location: 7q36.1
Cofactor: Name=Mn(2+); Xref=ChEBI
Disease: Note=Defects in GALNTL5 have been found in a patient with primary infertility due to asthenozoospermia.
Function: Probable inactive glycosyltransferase required during spermatid development. May participate to protein loading into the acrosomes and accumulation of ubiquitin-proteasome systems around the head-tail coupling apparatus region.
Similarity: Belongs to the glycosyltransferase 2 family. GalNAc-T subfamily.
Subcellular Location: Late endosome membrane ; Single-pass type II membrane protein . Note=Localizes to the juxtanuclear region, possibly the late endosome. Not localized in the Golgi apparatus in round spermatids (By similarity).
Tissue Specificity: Mainly expressed in testis. Weakly or not expressed in other tissues.
KEGG pathways: Mucin type O-Glycan biosynthesis
Reactome pathways: O-linked glycosylation; O-linked glycosylation of mucins
GO function: metal ion binding (IEA)
GO process: spermatid development (IMP)
GO component: endosome (IEA); integral component of membrane (IEA)
Domains: Glycosyltransferase 2-like; Nucleotide-diphospho-sugar transferases